MNXR106094: Resistance-Nodulation-Cell Division (RND)

Reaction: hydrogencarbonate [side 1] + glutathione [side 1] + prostaglandin E2 [side 2] = hydrogencarbonate [side 2] + glutathione [side 2] + prostaglandin E2 [side 1]
Mass and charge balanced. Transport between compartments.
Compounds:
- hydrogencarbonate (MNXM1094693; chebi:17544), CHO3, charge -1, SMILES [H]OC(=O)[O-]
- glutathione (MNXM490899; chebi:57925), C10H16N3O6S, charge -1, SMILES [NH3+][C@@H](CCC(=O)N[C@@H](CS)C(=O)NCC(=O)[O-])C(=O)[O-]
- prostaglandin E2 (MNXM661; chebi:606564), C20H31O5, charge -1, SMILES CCCCC[C@H](O)/C=C/[C@H]1[C@H](O)CC(=O)[C@@H]1C/C=C\CCCC(=O)[O-]
EC numbers: 2.A.60.1.14

The same reaction in each source database:
- BiGG r2197 (Resistance-Nodulation-Cell Division (RND)): Reduced glutathione [extracellular] + Bicarbonate [extracellular] + Prostaglandin E2 [cytosol] = Reduced glutathione [cytosol] + Bicarbonate [cytosol] + Prostaglandin E2 [extracellular]
- VMH r2197: Bicarbonate [cytosol] + Reduced glutathione [cytosol] + prostaglandin E2(1-) [extracellular] => Bicarbonate [extracellular] + prostaglandin E2(1-) [cytosol] + Reduced glutathione [extracellular]
